Possible Homo sapiens genes, matched automatically to the figure's text: TP53, BANP, PHF20, CCN3, POU4F1, POU4F2, ZNF385A, FRS3, FGFR2, FRS2, TP63, PTPN1

Caption: CCN3 involvement in cell apoptosis and FGFR2 signaling pathways. (A) CCN3’s role in the p53 apoptosis pathway is illustrated. CCN3 interacts with the POU4F2 domain, which binds to TP53, regulating the transcription of pro-apoptotic genes. (B) CCN3’s involvement in the FGFR2 signaling pathway is represented. CCN3 interacts with FSR3, an adapter protein that transmits signals downstream from FGFR. Both diagrams have been obtained and adapted under the CC-BY 4.0 international license from Reactome
Paper: CCN3, POSTN, and PTHLH as potential key regulators of genomic integrity and cellular survival in iPSCs. Nuha T. Swaidan, et al. Front Mol Biosci. 2024;11(NA). PMC10875024, F6
Pathway figure: CCN3 involvement in cell apoptosis and FGFR2 signaling pathways
